# type 2 diabetes

Organism: Rattus norvegicus
Source: PhosphoSitePlus disease-associated sites

Proteins with increased modification (5):
- Gria1 (glutamate ionotropic receptor AMPA type subunit 1): S849-p increased; PMID 23490331
- Irs1 (insulin receptor substrate 1): S1100-p increased; PMID 17709744
- Mapt (microtubule-associated protein tau): S513-p increased; PMID 20398714
- Rps6kb1 (ribosomal protein S6 kinase B1): T412-p increased; PMID 17709744
- Syn1 (synapsin I): S603-p increased; PMID 23490331

Proteins with decreased modification (5):
- Gsk3b (glycogen synthase kinase 3 beta): S9-p decreased (A high fat diet and streptozotocin induced diabetes and decreased GSK3B S9 phosphorylation and increase tau phosphorylation.); PMID 20398714
- Camk2b (calcium/calmodulin-dependent protein kinase II beta): T287-p decreased; PMID 23490331
- Camk2a (calcium/calmodulin-dependent protein kinase II alpha): T286-p decreased; PMID 23490331
- Vasp (vasodilator-stimulated phosphoprotein): T274-p decreased; S236-p decreased; PMID 17082196
- Prkaa1 (protein kinase AMP-activated catalytic subunit alpha 1): T183-p decreased; PMID 17082196
